# Sulfite reductase [NADPH] hemoprotein beta-component (cysI, b2763, UniProt P17846); also called SiR-HP, SiRHP

Organism: Escherichia coli K-12 MG1655
EC: 1.8.1.2
General function: Involved in sulfite reductase (NADPH) activity
Specific function: Component of the sulfite reductase complex that catalyzes the 6-electron reduction of sulfite to sulfide. This is one of several activities required for the biosynthesis of L- cysteine from sulfate

## Reactions
3 NADPH + 5 Hydrogen ion + Sulfite => Hydrogen sulfide + 3 Water + 3 NADP
Sulfite + 3 NADPH + 5 Hydrogen ion => 3 Water + NADP + Hydrogen sulfide
Sulfide + Water + 3 NADP => Sulfite + 3 NADPH
Riboflavin + NADPH + 2 Hydrogen ion => Riboflavin reduced + NADP
FAD + Hydrogen ion + NADPH => FADH2 + NADP

## Metabolites
FAD; FADH2; Flavin Mononucleotide; FMNH; Hydrogen ion; Hydrogen sulfide; NADP; NADPH; Reduced riboflavin; Riboflavin; Sulfide; Sulfite; Water

## Gene Ontology
Component: macromolecular complex; protein complex; sulfite reductase complex (NADPH)
Function: 4 iron, 4 sulfur cluster binding; binding; catalytic activity; cation binding; heme binding; ion binding; iron ion binding; iron-sulfur cluster binding; metal cluster binding; metal ion binding; NADP or NADPH binding; nucleotide binding; oxidoreductase activity; oxidoreductase activity, acting on a sulfur group of donors, NAD or NADP as acceptor; oxidoreductase activity, acting on NADH or NADPH; sulfite reductase (NADPH) activity; transition metal ion binding
Process: cellular amino acid and derivative metabolic process; cellular amino acid biosynthetic process; cellular amino acid metabolic process; cellular metabolic process; metabolic process; oxidation reduction

## References
PMID 9278503, PMID 7569952, PMID 9315848, PMID 16738553, PMID 2005873, PMID 9298646, PMID 2670946